Sources of NAD(P)H and flavoprotein (FP) autofluorescence in mitochondria
PMC6336998
